mannose-(inositol-P)2-ceramide, ceramide-1 (24C), yeast-specific (cpd15253) in ModelSEED biochemistry

formula C60H115NO24P2, charge -2, mass 1295.0

BiGG mip2c124_SC

Formed in:
- 0.01 1-Phosphatidyl-myo-inositol + 0.01 mannose-inositol phosphorylceramide, ceramide-1 (24C), yeast-specific <=> 0.01 1,2-Diacylglycerol, yeast-specific + 0.01 mannose-(inositol-P)2-ceramide, ceramide-1 (24C), yeast-specific (rxn09593)
Consumed in:
- H2O + 0.01 mannose-(inositol-P)2-ceramide, ceramide-1 (24C), yeast-specific <=> H+ + Ceramide-1 Sphinganine:n-C24:0) + Mannose-(inositol-P)2 (rxn13347)